Reaction: 2-hexadecanoyl-sn-glycerol 3-phosphate (MNXM1370217) [side 1] = 2-hexadecanoyl-sn-glycerol 3-phosphate (MNXM1370217) [side 2]
Mass and charge balanced. Transport between compartments.
Compounds:
- 2-hexadecanoyl-sn-glycerol 3-phosphate (MNXM1370217; biggM:2hdecg3p)

The same reaction in each source database:
- BiGG: 2-hexadecanoyl-sn-glycerol 3-phosphate [cytosol] = 2-hexadecanoyl-sn-glycerol 3-phosphate [periplasm]

Names: 2-Acyl-sn-glycero-3-phosphatidate (n-C16:0) transporter via facilitated diffusion (periplasm)

Source identifiers: BiGG 2AGPA160tipp
MetaNetX MNXR198844
